A biochemical reaction

## Equation
alpha,alpha'-Trehalose 6-phosphate + H2O <=> alpha,alpha-Trehalose + Orthophosphate

## Compounds
  H2O (C00001, H2O)
  Orthophosphate (C00009, H3PO4)
  alpha,alpha'-Trehalose 6-phosphate (C00689, C12H23O14P)
  alpha,alpha-Trehalose (C01083, C12H22O11)

## Substrate-product pairs
  alpha,alpha'-Trehalose 6-phosphate / alpha,alpha-Trehalose (RC00017)

## Pathways
  Starch and sucrose metabolism (map00500)
  Metabolic pathways (map01100)
  Biosynthesis of secondary metabolites (map01110)

The reaction described above: trehalose-6-phosphate phosphohydrolase
KEGG reaction R02778

## Enzymes
  trehalose-phosphatase (EC 3.1.3.12)

## Orthologs
  trehalose 6-phosphate phosphatase (otsB, K01087): Arabidopsis TPPC, TPPD, TPPB, TPPE, TPPF, TPPG, TPPH, TPPI, ATTPPA, TPPJ; E. coli otsB
  trehalose 6-phosphate synthase/phosphatase (TPS, K16055): budding yeast TPS2; Arabidopsis TPS7, TPS2, TPS3, TPS9, TPS10, ATTPS6, TPS8, TPS1, TPS11, TPS5, TPS4

## Comment
  Same as: R06228

## Cross-references
  RHEA: 23423
